Curated chemical-gene interactions, Comparative Toxicogenomics Database
Organism: Diaphorina citri

The compound results in increased expression of mRNA:
- GSTE2 (PMID 28971568)

Interactions in context:
- GSTD1 mRNA results in decreased susceptibility to the compound (PMID 28971568)
- GSTE2 mRNA results in decreased susceptibility to the compound (PMID 28971568)

Compound: Thiamethoxam (MeSH D000077922)
